Pathway: glycosylphosphatidylinositol-anchor biosynthesis
Organism: Dictyostelium discoideum (Social amoeba)

Class: Glycolipid biosynthesis

Member: Putative phosphatidylinositol N-acetylglucosaminyltransferase subunit C, gene pigC, UniProt Q54M40, EC 2.4.1.198
  a 1,2-diacyl-sn-glycero-3-phospho-(1D-myo-inositol) + UDP-N-acetyl-alpha-D-glucosamine = a 6-(N-acetyl-alpha-D-glucosaminyl)-1-(1,2-diacyl-sn-glycero-3-phospho)-1D-myo-inositol + UDP + H(+) [RHEA:14789]
  Location: Endoplasmic reticulum membrane; Multi-pass membrane protein
Member: Probable N-acetylglucosaminyl-phosphatidylinositol de-N-acetylase, gene pigl, UniProt Q54C64, EC 3.5.1.89
  a 6-(N-acetyl-alpha-D-glucosaminyl)-1-(1,2-diacyl-sn-glycero-3-phospho)-1D-myo-inositol + H2O = a 6-(alpha-D-glucosaminyl)-1-(1,2-diacyl-sn-glycero-3-phospho)-1D-myo-inositol + acetate [RHEA:11660]
  Location: Endoplasmic reticulum membrane
Member: GPI mannosyltransferase 1, gene pigm, UniProt Q54IA4, EC 2.4.1.-
  Location: Endoplasmic reticulum membrane; Multi-pass membrane protein
  Function: Mannosyltransferase involved in glycosylphosphatidylinositol-anchor biosynthesis. Transfers the first alpha-1,4-mannose to GlcN-acyl-PI during GPI precursor assembly (By similarity).
Member: Phosphatidylinositol-glycan biosynthesis class W protein, gene pigw, UniProt Q54MC0, EC 2.3.-.-
  Location: Endoplasmic reticulum membrane; Multi-pass membrane protein
  Function: Probable acetyltransferase, which acetylates the inositol ring of phosphatidylinositol during biosynthesis of GPI-anchor.
  Evidence for the pathway: by similarity
